Text mining of the figure suggests these Homo sapiens genes: PRKCD, PRKCB, PRKCA, STAT3, JAK2, PRKCH, PRKCZ, PRKD3, PRKCI, PRKCG, NCF1, PRKCQ, PRKCE

Caption: ATPγS activates the P2 receptor/PKC/NADPH oxidase pathway to enhance ROS generation, which in turn initiates the activation of Jak2 and STAT3, and ultimately induces COX-2-dependent PGE2 generation in A549 cells.
Paper: ATP Mediates NADPH Oxidase/ROS Generation and COX-2/PGE2 Expression in A549 Cells: Role of P2 Receptor-Dependent STAT3 Activation. Shin-Ei Cheng, et al. PLoS One. 2013;8(1):e54125. PMC3543320, F8
Pathway figure: ATP Mediates NADPH Oxidase/ROS Generation and COX-2/PGE2 Expression in A549 Cells: Role of P2 Receptor-Dependent STAT3 Activation
